3,4-Epoxy-6-methylcyclohexylmethyl-3,4-epoxy-6-methylcyclo-hexanecarboxylate
KEGG compound C19417

[Properties]
- Formula: C16H24O4
- Exact mass: 280.1675
- Mol weight: 280.36

[Cross-references]
- CAS: 141-37-7
- PubChem: 124490089
- ChEBI: 82463
